H2BC5: pathway-derived functional interactions
Reactome functional interaction network. Organism: Homo sapiens.

- H2BC5 is acted on by [catalysis] ATF2.
- H2BC5 is functionally linked, without direction, to [same complex, shared input] CDC73, CTR9, LEO1, PAF1, RNF20, RNF40, RPS27A, RTF1, SKIC8, UBA52, UBB, UBC, UBE2A, UBE2B, WAC.